Not yet assigned

Organism: Bacillus subtilis 168
Source: SubtiWiki functional category

Genes and their functions:
- cgeA (BSU_19780): maturation of the outermost layer of the spore
   product: spore crust glycoprotein
   modification: glycosylation at Thr-112 [PMID 37485949]
   localization: outermost layer of the spore coat (the spore crust), more abundant at the mother cell-proximal pole of the forespore [PMID 19933362, 21665972]
- cgeB (BSU_19790): maturation of the outermost layer of the spore
   product: UDP-glucose-dependent glycosyltransferase
   reaction: UDP-glucose + cgeA => cgeA-glucose + UDP
- cgeC (BSU_19770): maturation of the outermost layer of the spore
- cgeD (BSU_19760): maturation of the outermost layer of the spore
- cgeE (BSU_19750): maturation of the outermost layer of the spore
- cmpA (BSU_04785): represses cortex assembly until the successful initiation of spore coat assembly
   product: cortex morphogenic protein A, adapter protein targeting spoIVA for degradation by ClpXP upon spore envelope defects
   reaction: orchestrates spore coat and cortex assembly [PMID 22463703]; represses cortex assembly until spore coat assembly successfully initiates [PMID 22463703]
   localization: surface of the developing spore, this depends on a functional spoIVA [PMID 22463703, 26387458]
- cotC (BSU_17700): resistance of the spore
   product: spore coat protein (outer)
   localization: outer spore coat, more abundant at the mother cell-distal pole of the forespore [PMID 19933362]; the cotC-cotU complex assembles around the forming spore [PMID 18065538]
- cotF (BSU_40530): resistance of the spore
   product: spore coat protein
   modification: phosphorylated on Arg-155 [PMID 31221751]
   localization: inner spore coat  [PMID 19933362]
- cotH (BSU_36060): protection of cotU and cotC in the mother cell
   product: protein kinase
   reaction: autophosphorylation with ATP and subsequent phosphorylation of cotB and cotG on serine residues [PMID 32592201, 27185916]
   cofactors: Mn2+ [PMID 27185916]
   localization: inner spore coat
- cotI (BSU_30920): spore envelope
   product: outer spore coat protein
   localization: outer spore coat [PMID 28870294]
- cotJA (BSU_06890): polypeptide composition of the spore coat
- cotJB (BSU_06900): polypeptide composition of the spore coat
- cotJC (BSU_06910): polypeptide composition of the spore coat, may protect against oxidative stress
   product: putative manganese catalase
- cotR (BSU_34530): hydrolysis of lysophospholipids
   product: outer spore coat lipolytic enzyme
   reaction: release of myristic acid from 1-myristoly-2-lyso-sn-glycero-3-phosphocholine [PMID 20378985]
   localization: outer spore coat [PMID 28870294]
- cotSA (BSU_30910): resistance of the spore
   product: spore coat protein
- cotV (BSU_11780): resistance of the spore
   product: spore crust protein (insoluble fraction)
   localization: spore crust [PMID 28870294]
- cotX (BSU_11760): spore crust assembly
   product: spore crust protein (insoluble fraction)
   modification: contains a glycosylation motif [PMID 31502725]
   localization: spore crust with a preference for spore poles [PMID 31502725, 23202530]
- cotY (BSU_11750): spore crust assembly
   product: spore crust protein (insoluble fraction)
   localization: spore crust [PMID 21665972]; localization requires cotZ [PMID 21665972]
- gerQ (BSU_37920): spore Germination
   product: spore coat protein
   modification: cross-linked by yabG and tgl at higher temperatures that induce germination [PMID 16751597]
   localization: inner spore coat  [PMID 19933362]
- gerR (BSU_15090): spore coat formation and resistance of spores to lysozyme
   modification: phosphorylated on Ser-180 [PMID 20509597]
- gerT (BSU_19490): germination
   product: spore coat protein
   localization: spore coat, first assembled in foci, then spread around the developing spore in a cotE-dependent manner [PMID 17720779]
- ldt (BSU_14040): cell wall biosynthesis
   product: L,D-transpeptidase
   localization: spore wall (according to Swiss-Prot)
- safA (BSU_27840): spore coat formation
   product: morphogenetic protein
   localization: inner spore coat  [PMID 23202530]; cortex-coat interface [PMID 29712873]
- spsB (BSU_37900): spore crust polysaccharide synthesis
   product: putative glycosyltransferase
   localization: outer spore coat protein, localization requires cotE [PMID 25239894]
- yabG (BSU_00430): modification of spore coat proteins
   product: cysteine protease
   reaction: temperature-dependent modification of the coat proteins such as gerQ (together with tgl) [PMID 16751597]; cleaves the spore coat proteins spoIVA and safA [PMID 11040425]
   localization: forespore outer membrane (according to Swiss-Prot),  spore coat [PMID 19060142]
- ydhD (BSU_05710): unknown
   product: spore coat glycosylase
   localization: spore wall (according to Swiss-Prot)
- ygaK (BSU_08800): unknown
   cofactors: FAD (according to UniProt)
- yhbB (BSU_08920): unknown
   product: amidase
- yheC (BSU_09780): unknown
   product: ATP-binding spore coat protein
   localization: forespore outer membrane (according to Swiss-Prot)
- yisJ (BSU_10740): unknown
   localization: spore wall (according to Swiss-Prot)
- yjdH (BSU_12050): unknown
- ykvP (BSU_13780): unknown
   localization: spore wall (according to Swiss-Prot)
- yobN (BSU_19020): unknown
   EC: 1.4.3.2
   reaction: L-α-amino acid + H2O + O2 => 2-oxocarboxylate + H2O2 + NH4+(according to UniProt)
   cofactors: FAD (according to UniProt)
- yodI (BSU_19610): unknown
   localization: cell membrane (according to UniProt)
- ypeP (BSU_21970): unknown
- yqfT (BSU_25120): unknown
- ywqH (BSU_36210): unknown

Parent categories: Lifestyles > Sporulation > Sporulation proteins > Spore coat proteins
